Organism: Homo sapiens
Category: Drug Action

Compounds and other labels in the diagram:
Vigabatrin

Pathway: Vigabatrin Drug Metabolism Action Pathway (PW145171)